Organism: Canis lupus familiaris
Source: PhosphoSitePlus kinase-substrate dataset
Notation: residue and position, then seven residues on each side, with modifiable residues in lower case

Substrates (1):
- ANXA2 (annexin A2): Y24 HSTPPSAyGSVKAYT (in vivo, human kinase)

Kinase: SRC (SRC proto-oncogene, non-receptor tyrosine kinase)
